L-arginine biosynthesis in Azorhizobium caulinodans (strain ATCC 43989 / DSM 5975 / JCM 20966 / LMG 6465 / NBRC 14845 / NCIMB 13405 / ORS 571)

Class: Amino-acid biosynthesis

Sub-pathway: L-arginine from L-ornithine and carbamoyl phosphate
Step 2 of 3: Argininosuccinate synthase, gene argG (AZC_0745), UniProt A8IQ54, EC 6.3.4.5
  L-citrulline + L-aspartate + ATP = 2-(N(omega)-L-arginino)succinate + AMP + diphosphate + H(+) [RHEA:10932]
  Location: Cytoplasm
  Evidence for the pathway: by sequence model

Sub-pathway: N(2)-acetyl-L-ornithine from L-glutamate
Step 2 of 4: Acetylglutamate kinase, gene argB (AZC_0701), UniProt A8IPV3, EC 2.7.2.8
  N-acetyl-L-glutamate + ATP = N-acetyl-L-glutamyl 5-phosphate + ADP [RHEA:14629]
  Location: Cytoplasm
  Function: Catalyzes the ATP-dependent phosphorylation of N-acetyl-L-glutamate.
  Evidence for the pathway: by sequence model
